Organism: Rhodospirillum centenum (strain ATCC 51521 / SW)

Member: Glycogen synthase, gene glgA (RC1_2746), UniProt B6IUD9, EC 2.4.1.21
  [(1->4)-alpha-D-glucosyl](n) + ADP-alpha-D-glucose = [(1->4)-alpha-D-glucosyl](n+1) + ADP + H(+) [RHEA:18189]
  Function: Synthesizes alpha-1,4-glucan chains using ADP-glucose.
  Evidence for the pathway: by sequence model

Pathway: glycogen biosynthesis (glycan biosynthesis) in Rhodospirillum centenum (strain ATCC 51521 / SW).
